Organism: Bacteroides thetaiotaomicron (strain ATCC 29148 / DSM 2079 / JCM 5827 / CCUG 10774 / NCTC 10582 / VPI-5482 / E50)

Sub-pathway: dUMP from dCTP (dUTP route)
Step 2 of 2: Deoxyuridine 5'-triphosphate nucleotidohydrolase, gene dut (BT_3461), UniProt Q8A245, EC 3.6.1.23
  dUTP + H2O = dUMP + diphosphate + H(+) [RHEA:10248]
  Cofactors: Mg(2+)
  Function: This enzyme is involved in nucleotide metabolism: it produces dUMP, the immediate precursor of thymidine nucleotides and it decreases the intracellular concentration of dUTP so that uracil cannot be incorporated into DNA.
  Evidence for the pathway: by sequence model

Pathway: dUMP biosynthesis (pyrimidine metabolism) in Bacteroides thetaiotaomicron (strain ATCC 29148 / DSM 2079 / JCM 5827 / CCUG 10774 / NCTC 10582 / VPI-5482 / E50).
